Regulation of Granulosa and Theca Cell Transcriptomes During Ovarian Antral Follicle Development
Regulation of Granulosa and Theca Cell Transcriptomes During Ovarian Antral Follicle Development. Michael K. Skinner, et al. Mol Reprod Dev. ;75(9):1457-1472. PMC5749411, F4

Apoptosis signaling pathway with green indicating genes with no change in expression between antral follicle stages, white indicating genes with no detectable expression or absent from the microarray chip, orange indicating genes with an increase in expression and blue indicating genes with a decrease in expression. Those genes with two colors have the granulosa expression on left and theca expression on right side of box.

Candidate Homo sapiens genes, from OCR of the figure and alias matching: FAS, FADD, TRADD, BID, TRAF2, ENDOG, AIP, MYD88, TRA, BAD, ATM, BAX, C2
